The role of toll-like receptor 4 in tumor microenvironment
The role of toll-like receptor 4 in tumor microenvironment. Jing Li, et al. Oncotarget. 2017 Sep 12;8(39):66656-66667. PMC5630445, F3

. TLR4 / CD14 protein pathway elevated production of IL-10 by MDSCs and down-regulated IL-12 production, which both convert tumor immunity from a tumor-rejecting type 1 response to a tumor-promoting type 2 response.

Candidate Homo sapiens genes, from OCR of the figure and alias matching: IL1B, TLR4, CD14
